Dlg5 (MGI:MGI:1918478)
Organism: Mus musculus
Type: Gene Ontology causal activity model

Annotated activities:
- Dlg5 has beta-catenin binding [GO_REF:0000008]
- Dlg5 has cytoskeletal protein binding [GO_REF:0000008]
- Dlg5 acts causally upstream of or within polarized epithelial cell differentiation (occurs in collecting duct; results in acquisition of features of kidney collecting duct epithelial cell) [PMID 17765678]
- Dlg5 acts causally upstream of or within zonula adherens assembly (occurs in ependymal cell) [PMID 17765678]
- Dlg5 acts causally upstream of or within epithelial tube branching involved in lung morphogenesis [PMID 23466739]
- Dlg5 acts causally upstream of or within protein-containing complex assembly (occurs in fibroblast; output catenin complex) [PMID 17765678]
- Dlg5 acts causally upstream of or within protein-containing complex assembly (occurs in ependymal cell; output catenin complex) [PMID 17765678]
- Dlg5 acts causally upstream of or within protein localization to adherens junction (occurs in ependymal cell; primary input Cdh2) [PMID 17765678]
- Dlg5 acts causally upstream of or within midbrain development (results in development of cerebral aqueduct) [PMID 17765678]
- Dlg5 acts causally upstream of or within apical protein localization (occurs in lung; occurs in epithelial cell of lung; primary input Prkcz) [PMID 23466739]
- Dlg5 acts causally upstream of or within protein localization to adherens junction (primary input Ctnnb1) [PMID 17765678]
- Dlg5 acts causally upstream of or within protein localization to adherens junction (primary input Tjp1) [PMID 17765678]
- Dlg5 acts causally upstream of or within metanephric collecting duct development [PMID 17765678]
- Dlg5 acts causally upstream of or within establishment or maintenance of epithelial cell apical/basal polarity (occurs in lung; occurs in epithelial cell of lung) [PMID 23466739]
- Dlg5 acts causally upstream of or within polarized epithelial cell differentiation (occurs in cerebral aqueduct; results in acquisition of features of ependymal cell) [PMID 17765678]
- Dlg5 has protein binding; input Stx4a; occurs in fibroblast [PMID 17765678]
Other statements:
- Dlg5 (located in adherens junction (part of fibroblast)) [PMID 17765678]
- Dlg5 (located in adherens junction (part of placenta)) [PMID 12657639]